5,6-Dichloro-1,3-cyclohexadiene (cpd08207) in ModelSEED biochemistry

formula C6H6Cl2, charge 0, mass 148.0; SMILES ClC1C=CC=CC1Cl; InChIKey JUIXSAKXHQVSIM-UHFFFAOYSA-N

KEGG C11352

Formed in:
- 3,4,5,6-Tetrachlorocyclohexene <=> 2 Cl- + 5,6-Dichloro-1,3-cyclohexadiene (rxn03823)
- H+ + Cl- + Chlorobenzene => 5,6-Dichloro-1,3-cyclohexadiene (rxn03824)
- 2 Cl- + Benzene => 5,6-Dichloro-1,3-cyclohexadiene (rxn03825)